PON3, paraoxonase 3 (Homo sapiens)
==================================

Lipid-related gene in the LIPID MAPS Proteome Database (LMP003770). Gene ID 5446. UniProt Q15166.

Synonyms: -
Alternate names: serum paraoxonase/lactonase 3; paraoxanase-3; arylesterase 3
Map Location: 7q21.3
EC Number: 3.1.1.2
Summary: This gene is a member of the paraoxonase family and lies in a cluster on chromosome 7 with the other two family members. The encoded protein is secreted into the bloodstream and associates with high-density lipoprotein (HDL). The protein also rapidly hydrolyzes lactones and can inhibit the oxidation of low-density lipoprotein (LDL), a function that is believed to slow the initiation and progression of atherosclerosis. Alternatively spliced variants which encode different protein isoforms have been described; however, only one has been fully characterized. [provided by RefSeq, Jul 2008]
Catalytic Activity: An aryl dialkyl phosphate + H(2)O = dialkyl phosphate + an aryl alcohol.
Catalytic Activity: An N-acyl-L-homoserine lactone + H(2)O = an N- acyl-L-homoserine.
Catalytic Activity: A phenyl acetate + H(2)O = a phenol + acetate.
Cofactor: Name=Ca(2+); Xref=ChEBI
Function: Has low activity towards the organophosphate paraxon and aromatic carboxylic acid esters. Rapidly hydrolyzes lactones such as statin prodrugs (e.g. lovastatin). Hydrolyzes aromatic lactones and 5- or 6-member ring lactones with aliphatic substituents but not simple lactones or those with polar substituents.
Ptm: The signal sequence is not cleaved.
Similarity: Belongs to the paraoxonase family.
Subcellular Location: Secreted, extracellular space .
Subunit: Homodimer.
KEGG pathways: Metabolic pathways
GO function: 3,4-dihydrocoumarin hydrolase activity (IEA); aryldialkylphosphatase activity (IEA); arylesterase activity (NAS); dihydrocoumarin hydrolase activity (IEA); metal ion binding (IEA); protein homodimerization activity (IDA)
GO process: aromatic compound catabolic process (IDA); carboxylic acid catabolic process (IDA); coumarin catabolic process (IEA); phenylacetate catabolic process (IEA); response to external stimulus (NAS)
GO component: extracellular space (IEA); extracellular vesicular exosome (IDA); intracellular membrane-bounded organelle (IEA)
Domains: Arylesterase; Paraoxonase2; Six-bladed beta-propeller, TolB-like